Caption: Schematic diagram illustrating the proposed mechanisms of copper transport across the blood brain barrier (BBB) and blood cerebrospinal fluid barrier (BCB). (A) Copper transport under physiological conditions. Copper import into cells is via the major copper import protein CTR1. The proposed locations and orientation of ATP7A and ATP7B are shown. ATP7A is expressed in cerebrovascular endothelial cells that form the BBB but its expression is 3.4-fold higher in the choroid plexus than in the cerebral capillaries. In both choroid plexus epithelial cells and capillary endothelial cells of the brain, ATP7A predominantly localizes to the basolateral membrane. ATP7A facilitates copper transport from the blood across the BBB to the brain parenchyma. At the choroid plexus, ATP7A facilitates the removal of excess copper from the brain into the blood. Therefore, the BCB serves as the main pathway for eliminating excess brain copper. In contrast, ATP7B is concentrated at the apical membrane. At the CSF-facing apical membrane of choroid plexus epithelial cells, ATP7B may contribute to copper transport into the CSF and copper sequestration in the choroid plexus. Astrocytes are the first brain parenchyma cells to encounter metal ions that cross the BBB and play an important role in copper transport from the blood and CSF toward neurons. Copper transport in glutamatergic neurons is depicted. Copper-independent and reversible trafficking of ATP7A is stimulated by N-methyl-D-aspartate receptor (NMDAR) activation that leads to Ca2+ influx and is associated with the rapid release of copper from neurons. The released copper down-regulates NMDAR activity thus protecting neurons from excitotoxicity. (B) Perturbed copper transport in Menkes disease due to the absence or inactivation of ATP7A. The predicted consequences of ATP7A inactivation in relation to copper levels in brain barrier cells, astrocytes and neurons are shown. Any copper that reaches the BBB accumulates within endothelial cells leading to reduced copper transport to the brain parenchyma, astrocytes and neurons. Any copper that reaches astrocytes also will accumulate. There is reduced copper transport across the BCB. Excitotoxicity due to impaired synaptic copper release from glutamatergic neurons, which down-regulates NMDAR activity, can contribute to seizures and neuronal degeneration in Menkes disease.
Paper: Role of the P-Type ATPases, ATP7A and ATP7B in brain copper homeostasis. Jonathon Telianidis, et al. Front Aging Neurosci. 2013;5:44. PMC3750203, F2
Pathway figure: Schematic diagram illustrating the proposed mechanisms of copper transport across the blood brain barrier (BBB) and blood cerebrospinal fluid barrier (BCB)
